Published model iMO1056: Pantothenate and CoA biosynthesis
Organism: Pseudomonas aeruginosa PAO1
1 reaction and 1 gene.
The model file names no subsystems; reactions are grouped by the subsystem or pathway that their identifiers have in BiGG, VMH, KEGG or MetaCyc, so a group may be only a fragment of its pathway.

1. biotin synthase, EC 2.8.1.6
   Dethiobiotin + 2 Sulfur <-> Biotin + Hydrogen sulfide + H+  (cytosol)
   Genes: bioB [PA0500]